Pathway figure: Comprehensive Hedgehog Signaling Pathway
Paper: Structural and Logical Analysis of a Comprehensive Hedgehog Signaling Pathway to Identify Alternative Drug Targets for Glioma, Colon and Pancreatic Cancer. Saikat Chowdhury, et al. PLoS One. 2013;8(7):e69132. PMC3720582, F1
Text mining of the figure suggests these Homo sapiens genes: RUNX3, BOC, DHH, IHH, SHH, HHAT, PTCH2, SMO, PTCH1, HHIP, STK36, SUFU, FAS, GLI2, GLI1, NOTCH1, GLI3, SKI, NUMB, STK3, ITCH, CCND2, TCF4

Caption: Total 57 proteins included in this pathway figure. The green and red arrows are indicating Activation/Production and Inhibition process respectively. The black arrows indicate the nuclear translocation process. All the proteins of this network are allocated into four main regions with different color codes: Extracellular and Membrane (Blue); Cytoplasm (Red); Nucleus (Green); and Output (Yellow). The output proteins are linked with various cellular responses (cross talk with other pathways or phenotypic expressions) with black dotted arrow.
